EC 3.5.3.13: formimidoylglutamate deiminase

Other names: formiminoglutamate deiminase
Class: Hydrolases (EC 3.-.-.-) > Acting on carbon-nitrogen bonds, other than peptide bonds (EC 3.5.-.-) > In linear amidines (EC 3.5.3.-)
Reaction catalysed:
- N-formimidoyl-L-glutamate + H2O = N-formyl-L-glutamate + NH4(+)
Rhea reactions: N-formimidoyl-L-glutamate + H2O = N-formyl-L-glutamate + NH4(+) (RHEA:22832)
Cofactors recorded on its proteins: Zn(2+) (1)
Pathways recorded on its proteins:
- Amino-acid degradation; L-histidine degradation into L-glutamate; L-glutamate from N-formimidoyl-L-glutamate (deiminase route) (1)

Swiss-Prot proteins (1 in 1 organisms):
- Pseudomonas aeruginosa (strain ATCC 15692 / DSM 22644 / CIP 104116 / JCM 14847 / LMG 12228 / 1C / PRS 101 / PAO1): hutF (Q9HU77)
